Tetrahydrofolate interconversion in Francisella philomiragia subsp. philomiragia (strain ATCC 25017 / CCUG 19701 / FSC 153 / O#319-036)

Class: One-carbon metabolism

Member: Bifunctional protein FolD, gene folD (Fphi_0420), UniProt B0U009, EC 1.5.1.5, 3.5.4.9
  (6R)-5,10-methylene-5,6,7,8-tetrahydrofolate + NADP(+) = (6R)-5,10-methenyltetrahydrofolate + NADPH [RHEA:22812]
  (6R)-5,10-methenyltetrahydrofolate + H2O = (6R)-10-formyltetrahydrofolate + H(+) [RHEA:23700]
  Function: Catalyzes the oxidation of 5,10-methylenetetrahydrofolate to 5,10-methenyltetrahydrofolate and then the hydrolysis of 5,10-methenyltetrahydrofolate to 10-formyltetrahydrofolate.
  Evidence for the pathway: by sequence model
Member: Serine hydroxymethyltransferase, gene glyA (Fphi_1424), UniProt B0TYH3, EC 2.1.2.1
  (6R)-5,10-methylene-5,6,7,8-tetrahydrofolate + glycine + H2O = (6S)-5,6,7,8-tetrahydrofolate + L-serine [RHEA:15481]
  Cofactors: pyridoxal 5'-phosphate
  Location: Cytoplasm
  Function: Catalyzes the reversible interconversion of serine and glycine with tetrahydrofolate (THF) serving as the one-carbon carrier. This reaction serves as the major source of one-carbon groups required for the biosynthesis of purines, thymidylate, methionine, and other important biomolecules. Also exhibits THF-independent aldolase activity toward beta-hydroxyamino acids, producing glycine and aldehydes, via a retro-aldol mechanism.
  Evidence for the pathway: by sequence model
